STX3 (syntaxin 3)
Signalling relations curated in SPIKE. Organism: Homo sapiens.

- Interacts with: VCL (IP) [PMID 16189514]; ZFYVE9 [PMID 17693260]; STXBP1 [PMID 17363971]